mycbp (ZFIN:ZDB-GENE-060331-97)
Organism: Danio rerio
Type: Gene Ontology causal activity model

Annotated activities:
- mycbp acts causally upstream of or within positive regulation of smoothened signaling pathway [PMID 25403183]